Insulin-cleaving metalloproteinase outer membrane protein precursor insulin-cleaving membrane proteinase ICMP; outer membrane metalloproteinase precursor (icmP, PA4370)

Organism: Pseudomonas aeruginosa PAO1
Location: Outer Membrane

Gene Ontology:
Component: membrane